TRIM34 (Homo sapiens): relations recorded in Comparative Toxicogenomics Database
This database curates links between chemicals and genes. Its gene-to-gene pairs are inferred by rule, often only because both genes are linked to the same chemical, so the cited papers may not show a direct effect.

TRIM34 has its expression controlled by INS [PMID 28628672].
TRIM34 is affected by 3-isobutyl-1-methyl-7H-xanthine [PMID 28628672]; 4,4'-sulfonyldiphenol [PMID 28628672]; CGP 52608 [PMID 28238834]; aflatoxin B1 [PMID 27153756]; all-trans-retinoic acid [PMID 33167477]; benzo[a]pyrene [PMID 20064835, 27901495]; cisplatin [PMID 27392435]; dexamethasone [PMID 28628672]; dioxygen [PMID 24236059]; doxorubicin [PMID 16404146, 29803840]; hydrogen peroxide [PMID 20044591]; indometacin [PMID 28628672]; methylmercury chloride [PMID 28001369]; paracetamol [PMID 29067470]; silicon dioxide [PMID 25895662, 34973136]; valproic acid [PMID 29154799].
TRIM34 is in a complex with RORA.